Pathway: chorismate biosynthesis
Organism: Brucella suis (strain ATCC 23445 / NCTC 10510)

Class: Metabolic intermediate biosynthesis

Sub-pathway: chorismate from D-erythrose 4-phosphate and phosphoenolpyruvate
Step 2 of 7: 3-dehydroquinate synthase, gene aroB (BSUIS_A1869), UniProt B0CJD0, EC 4.2.3.4
  7-phospho-2-dehydro-3-deoxy-D-arabino-heptonate = 3-dehydroquinate + phosphate [RHEA:21968]
  Cofactors: Co(2+), Zn(2+), NAD(+)
  Location: Cytoplasm
  Function: Catalyzes the conversion of 3-deoxy-D-arabino-heptulosonate 7-phosphate (DAHP) to dehydroquinate (DHQ).
  Evidence for the pathway: by sequence model
Step 3 of 7: 3-dehydroquinate dehydratase, gene aroQ (BSUIS_A0947), UniProt B0CLN2, EC 4.2.1.10
  3-dehydroquinate = 3-dehydroshikimate + H2O [RHEA:21096]
  Evidence for the pathway: by sequence model
Step 4 of 7: Shikimate dehydrogenase (NADP(+)), gene aroE (BSUIS_A1910), UniProt B0CJG9, EC 1.1.1.25
  shikimate + NADP(+) = 3-dehydroshikimate + NADPH + H(+) [RHEA:17737]
  Evidence for the pathway: by sequence model
Step 5 of 7: Shikimate kinase, gene aroK (BSUIS_A1870), UniProt B0CJD1, EC 2.7.1.71
  shikimate + ATP = 3-phosphoshikimate + ADP + H(+) [RHEA:13121]
  Cofactors: Mg(2+)
  Location: Cytoplasm
  Evidence for the pathway: by sequence model
Step 6 of 7: 3-phosphoshikimate 1-carboxyvinyltransferase, gene aroA (BSUIS_A0027), UniProt B0CI45, EC 2.5.1.19
  3-phosphoshikimate + phosphoenolpyruvate => 5-O-(1-carboxyvinyl)-3-phosphoshikimate + phosphate [RHEA:21256]
  Location: Cytoplasm
  Evidence for the pathway: by sequence model
Step 7 of 7: Chorismate synthase, gene aroC (BSUIS_A0454), UniProt B0CKB2, EC 4.2.3.5
  5-O-(1-carboxyvinyl)-3-phosphoshikimate = chorismate + phosphate [RHEA:21020]
  Cofactors: FMNH2
  Function: Catalyzes the anti-1,4-elimination of the C-3 phosphate and the C-6 proR hydrogen from 5-enolpyruvylshikimate-3-phosphate (EPSP) to yield chorismate, which is the branch point compound that serves as the starting substrate for the three terminal pathways of aromatic amino acid biosynthesis. This reaction introduces a second double bond into the aromatic ring system.
  Evidence for the pathway: by sequence model
